A biochemical reaction

Equation:
Dehydroepiandrosterone + Oxygen + [Reduced NADPH---hemoprotein reductase] <=> 7alpha-Hydroxydehydroepiandrosterone + [Oxidized NADPH---hemoprotein reductase] + H2O

Compounds:
  H2O (C00001, H2O)
  Oxygen (C00007, O2)
  Dehydroepiandrosterone (C01227, C19H28O2)
  [Reduced NADPH---hemoprotein reductase] (C03024)
  [Oxidized NADPH---hemoprotein reductase] (C03161)
  7alpha-Hydroxydehydroepiandrosterone (C18045, C19H28O3)

Substrate-product pairs:
  NADPH / NADP+ (RC00001)
  Dehydroepiandrosterone / 7alpha-Hydroxydehydroepiandrosterone (RC00524)

Pathways:
  Steroid hormone biosynthesis (map00140)

Name of this reaction: dehydroepiandrosterone,NADPH-hemoprotein reductase:oxygen oxidoreductase (7alpha-hydroxylating)
KEGG reaction R08961

Enzymes:
  cholesterol 7alpha-monooxygenase (EC 1.14.14.23)

Orthologs:
  cholesterol 7alpha-monooxygenase (CYP7A1, K00489): human CYP7A1
